Pathway: UDP-N-acetyl-alpha-D-glucosamine biosynthesis
Organism: Solibacter usitatus (strain Ellin6076)

Class: Nucleotide-sugar biosynthesis

Sub-pathway: N-acetyl-alpha-D-glucosamine 1-phosphate from alpha-D-glucosamine 6-phosphate (route II)
Step 2 of 2: Bifunctional protein GlmU, gene glmU (Acid_4364), UniProt Q01YD9, EC 2.7.7.23, 2.3.1.157
  alpha-D-glucosamine 1-phosphate + acetyl-CoA = N-acetyl-alpha-D-glucosamine 1-phosphate + CoA + H(+) [RHEA:13725]
  N-acetyl-alpha-D-glucosamine 1-phosphate + UTP + H(+) = UDP-N-acetyl-alpha-D-glucosamine + diphosphate [RHEA:13509]
  Cofactors: Mg(2+)
  Location: Cytoplasm
  Function: Catalyzes the last two sequential reactions in the de novo biosynthetic pathway for UDP-N-acetylglucosamine (UDP-GlcNAc). The C-terminal domain catalyzes the transfer of acetyl group from acetyl coenzyme A to glucosamine-1-phosphate (GlcN-1-P) to produce N-acetylglucosamine-1-phosphate (GlcNAc-1-P), which is converted into UDP-GlcNAc by the transfer of uridine 5-monophosphate (from uridine 5-triphosphate), a reaction catalyzed by the N-terminal domain.
  Evidence for the pathway: by sequence model

Sub-pathway: UDP-N-acetyl-alpha-D-glucosamine from N-acetyl-alpha-D-glucosamine 1-phosphate
Step 1 of 1: Bifunctional protein GlmU, gene glmU (Acid_4364), UniProt Q01YD9, EC 2.7.7.23, 2.3.1.157
  alpha-D-glucosamine 1-phosphate + acetyl-CoA = N-acetyl-alpha-D-glucosamine 1-phosphate + CoA + H(+) [RHEA:13725]
  N-acetyl-alpha-D-glucosamine 1-phosphate + UTP + H(+) = UDP-N-acetyl-alpha-D-glucosamine + diphosphate [RHEA:13509]
  Cofactors: Mg(2+)
  Location: Cytoplasm
  Function: Catalyzes the last two sequential reactions in the de novo biosynthetic pathway for UDP-N-acetylglucosamine (UDP-GlcNAc). The C-terminal domain catalyzes the transfer of acetyl group from acetyl coenzyme A to glucosamine-1-phosphate (GlcN-1-P) to produce N-acetylglucosamine-1-phosphate (GlcNAc-1-P), which is converted into UDP-GlcNAc by the transfer of uridine 5-monophosphate (from uridine 5-triphosphate), a reaction catalyzed by the N-terminal domain.
  Evidence for the pathway: by sequence model
